Compound: 3-Dimethylsulfoniopropionaldehyde
KEGG compound C23002
Also called: 3-Dimethylsulfoniopropanal; DMSP-aldehyde

Properties
  Formula: C5H11OS
  Exact mass: 119.0531
  Mol weight: 119.21

Reactions
  3-Aminopropyl(dimethyl)sulfanium <=> 3-Dimethylsulfoniopropionaldehyde (R13450)
  3-Dimethylsulfoniopropionaldehyde <=> S,S-Dimethyl-beta-propiothetin (R13451)

Pathways
  Sulfur metabolism (map00920)
  Microbial metabolism in diverse environments (map01120)

Cross-references
  PubChem: 505120110
